Electroacupuncture Activates Neuroplasticity in the Motor Cortex and Corticospinal Tract via the mTOR Pathway in a Rat P-MCAO Model
Electroacupuncture Activates Neuroplasticity in the Motor Cortex and Corticospinal Tract via the mTOR Pathway in a Rat P-MCAO Model. You Zhang, et al. Biomed Res Int. 2022;2022:3470685. PMC9683956, F10

Diagram depicting the signaling mechanisms of electroacupuncture in ischemic brain injury. In rats with ischemic brain injury, electroacupuncture activates the mTOR pathway directly and by inhibiting PTEN; this effect is reversed by the mTOR inhibitor rapamycin. These electroacupuncture effects activate the expression of downstream S6 and SYN proteins to promote axon regeneration.
